Proposed Toll-like receptor (TLR) signaling pathway in shrimp
Pattern recognition receptors in Crustacea: immunological roles under environmental stress. Jesús Luis Betancourt, et al. Front Immunol. 2024;15(NA). PMC11602452, F1

Schematic representation of the proposed Toll-like receptor (TLR) signaling pathway in shrimp. This diagram depicts the dual mechanism of TLR activation in crustaceans, highlighting both the cleavage of Spätzle (Spz) and direct recognition of pathogen-associated molecular patterns (PAMPs). Upon pathogen detection, TLRs activate signaling cascades by recruiting the adaptor protein MyD88, which assembles a complex with Tube and Pelle. This recruitment triggers the phosphorylation and degradation of Cactus, thereby releasing Dorsal (and/or Dorsal-related immunity factor, DIF) to translocate to the nucleus. Additionally, the complex engages Pellino and TRAF6, which further amplify the signaling process. The culmination of these events is the transcriptional activation of antimicrobial peptide (AMP) genes, critical for effective immune responses in shrimp. This pathway exhibits significant evolutionary conservation, reflecting similarities with TLR signaling in both Drosophila and mammals, while also showcasing unique adaptations in crustaceans. Created in BioRender. Betancourt Aguiar, J (2024). BioRender.com/y09c954

Text mining of the figure suggests these Homo sapiens genes: MSMB, ERVK-8, ERVK-10, ERVK-9, ERVK-21, ERVK-18, ERVK-25, ERVK-24, ERVK-19, TLR4, IRAK1, TUBE1, TRAF6, MYD88, ADSL
